Caption: The module is divided into four parts: a) (1) formation of destruction complex and retention of β-catenins by APC and Axin; (2) destruction complex cycle; b) (3) Wnt stimulation and (4) Wnt signal transduction.
Paper: Computational Modeling of the Interplay between Cadherin-Mediated Cell Adhesion and Wnt Signaling Pathway. Jiawen Chen, et al. PLoS One. 2014;9(6):e100702. PMC4072676, Figure 3
Pathway figure: Computational Modeling of the Interplay between Cadherin-Mediated Cell Adhesion and Wnt Signaling Pathway
